Organism: Homo sapiens
Source: UniProt tissue, tissue

Members (5):
- ACSL6, ITGA2B, LTA4H, MT1L, NT5C3A

Category: Reticulocytes